Reaction: NADH + Methyl red <-> NAD+ + Reduced methyl red (SABIO-RK)

Homo sapiens: NAD(P)H dehydrogenase (quinone) (EC 1.6.5.2), NQO1 (P15559). Source: Catalytic properties of NAD(P)H:quinone oxidoreductase-2 (NQO2), a dihydronicotinamide riboside dependent oxidoreductase (PMID 9367528).
  NADH + Methyl red => NAD+ + Reduced methyl red; tissue liver; recombinant; pH 6.5, 25 °C; kcat 0.3333 s^-1, Km(Methyl red) 2.8e-05 ± 1.1e-05 M, concentration(NADH) 0.0005 M, kcat/Km(Methyl red) 1.167e+04 M^-1 s^-1